TNKS2-DT (Homo sapiens): relations recorded in Comparative Toxicogenomics Database

TNKS2-DT is affected by S-(1,2-dichlorovinyl)-L-cysteine [PMID 35811015]; propofol [PMID 35238236].